Itih4 (MGI:MGI:109536)
Organism: Mus musculus
Type: Gene Ontology causal activity model

Annotated activities:
- Itih4 has not calcium ion binding [PMID 11803570]
- Itih4 has not hyaluronic acid binding [PMID 11803570]
Other statements:
- Itih4 (located in cytoplasm (part of hepatocyte)) [PMID 11803570]
- Itih4 (located in plasma membrane (part of hepatocyte)) [PMID 11803570]